AMP biosynthesis via de novo pathway in Methanococcoides burtonii (strain DSM 6242 / NBRC 107633 / OCM 468 / ACE-M)

Class: Purine metabolism

Sub-pathway: AMP from IMP
Step 1 of 2: Adenylosuccinate synthetase, gene purA (Mbur_0119), UniProt Q12ZI9, EC 6.3.4.4
  IMP + L-aspartate + GTP = N(6)-(1,2-dicarboxyethyl)-AMP + GDP + phosphate + 2 H(+) [RHEA:15753]
  Cofactors: Mg(2+)
  Location: Cytoplasm
  Evidence for the pathway: by sequence model
